Possible Homo sapiens genes, matched automatically to the figure's text: TFF2, EGF, EGFR, CXCR4

Caption: Interaction of the TFF2-CXCR4 axis with the active RAS-RAF-MEK-ERK pathway in the serrated pathway of colorectal cancer. Presently, cetuximab is an EGFR inhibitor approved for colorectal cancer. Clinical trials for the use of vemurafenib for BRAF V600E are ongoing. ERK refers to extracellular signal-regulated kinases.
Paper: TFF2-CXCR4 Axis is Associated with BRAF V600E Colon Cancer. Manish K. Gala, et al. Cancer Prev Res (Phila). ;8(7):614-619. PMC4490961, F2
Pathway figure: Interaction of the TFF2-CXCR4 axis with the active RAS-RAF-MEK-ERK pathway in the serrated pathway of colorectal cancer
